Text mining of the figure suggests these Homo sapiens genes: RAC1, CDC42, NFAT5, LTB, IL1B

Caption: The Brx-mediated osmotic stress-activated signaling system and its implications for the immune response. (A) Intracellular signaling pathway of lymphocytes in response to osmotic stress. The sensing of and response to osmotic stress is largely mediated by Brx through the activation of Rho-type small G proteins and the subsequent stimulation of the p38 MAPK cascade and of NFAT5. NFAT5 participates in the elevation of intracellular osmolarity of immune cells and plays an essential role in the induction of various cytokines perhaps as a response to the hyperosmolar environment of inflammatory sites and several immune and other organs. (B) The Brx- and NFAT5-mediated response to osmotic stress in inflammatory sites and in pathologic conditions associated with extracellular hyperosmolarity. In addition to infectious agents, inflammatory cytokines, and other bioactive compounds released by inflamed tissues, inflammation activates lymphocytes by osmotic stress. The Brx- and NFAT5-mediated intracellular signaling system stimulates the secretion of cytokines to modulate local and systemic inflammatory reactions, while it induces hyperosmolarity-responsive genes to protect lymphocytes from the hyperosmolar environment of inflammatory sites. Pathologic conditions associated with extracellular hyperosmolarity may alter the various functions of lymphocytes through activation of Brx- and NFAT5-mediated signaling system.
Paper: Brx Mediates the Response of Lymphocytes to Osmotic Stress Through the Activation of NFAT5. Tomoshige Kino, et al. Sci Signal. ;2(57):ra5-ra5. PMC2856329, F9
Pathway figure: Brx-mediated osmotic stress-activated signaling system and its implications for the immune response
